Peptidoglycan biosynthesis in Streptococcus suis (strain 98HAH33)

Class: Cell wall biogenesis

Member: Phospho-N-acetylmuramoyl-pentapeptide-transferase, gene mraY (SSU98_1752), UniProt A4W3H1, EC 2.7.8.13
  UDP-N-acetyl-alpha-D-muramoyl-L-alanyl-gamma-D-glutamyl-L-lysyl-D-alanyl-D-alanine + di-trans,octa-cis-undecaprenyl phosphate = Mur2Ac(oyl-L-Ala-gamma-D-Glu-L-Lys-D-Ala-D-Ala)-di-trans,octa-cis-undecaprenyl diphosphate + UMP [RHEA:21920]
  Cofactors: Mg(2+)
  Location: Cell membrane; Multi-pass membrane protein
  Function: Catalyzes the initial step of the lipid cycle reactions in the biosynthesis of the cell wall peptidoglycan: transfers peptidoglycan precursor phospho-MurNAc-pentapeptide from UDP-MurNAc-pentapeptide onto the lipid carrier undecaprenyl phosphate, yielding undecaprenyl-pyrophosphoryl-MurNAc-pentapeptide, known as lipid I.
  Evidence for the pathway: by sequence model
Member: UDP-N-acetylenolpyruvoylglucosamine reductase, gene murB (SSU98_0804), UniProt A4W0S3, EC 1.3.1.98
  UDP-N-acetyl-alpha-D-muramate + NADP(+) = UDP-N-acetyl-3-O-(1-carboxyvinyl)-alpha-D-glucosamine + NADPH + H(+) [RHEA:12248]
  Cofactors: FAD
  Location: Cytoplasm
  Evidence for the pathway: by sequence model
Member: UDP-N-acetylmuramate--L-alanine ligase, gene murC (SSU98_1732), UniProt A4W3F1, EC 6.3.2.8
  UDP-N-acetyl-alpha-D-muramate + L-alanine + ATP = UDP-N-acetyl-alpha-D-muramoyl-L-alanine + ADP + phosphate + H(+) [RHEA:23372]
  Location: Cytoplasm
  Evidence for the pathway: by sequence model
Member: UDP-N-acetylmuramoylalanine--D-glutamate ligase, gene murD (SSU98_0469), UniProt A4VZT8, EC 6.3.2.9
  UDP-N-acetyl-alpha-D-muramoyl-L-alanine + D-glutamate + ATP = UDP-N-acetyl-alpha-D-muramoyl-L-alanyl-D-glutamate + ADP + phosphate + H(+) [RHEA:16429]
  Location: Cytoplasm
  Function: Cell wall formation. Catalyzes the addition of glutamate to the nucleotide precursor UDP-N-acetylmuramoyl-L-alanine (UMA).
  Evidence for the pathway: by sequence model
Member: UDP-N-acetylmuramoyl-L-alanyl-D-glutamate--L-lysine ligase, gene murE (SSU98_0652), UniProt A4W0C1, EC 6.3.2.7
  UDP-N-acetyl-alpha-D-muramoyl-L-alanyl-D-glutamate + L-lysine + ATP = UDP-N-acetyl-alpha-D-muramoyl-L-alanyl-gamma-D-glutamyl-L-lysine + ADP + phosphate + H(+) [RHEA:17969]
  Location: Cytoplasm
  Evidence for the pathway: by sequence model
Member: UDP-N-acetylglucosamine--N-acetylmuramyl-(pentapeptide) pyrophosphoryl-undecaprenol N-acetylglucosamine transferase, gene murG (SSU98_0470), UniProt A4VZT9, EC 2.4.1.227
  Mur2Ac(oyl-L-Ala-gamma-D-Glu-L-Lys-D-Ala-D-Ala)-di-trans,octa-cis-undecaprenyl diphosphate + UDP-N-acetyl-alpha-D-glucosamine = beta-D-GlcNAc-(1->4)-Mur2Ac(oyl-L-Ala-gamma-D-Glu-L-Lys-D-Ala-D-Ala)-di-trans,octa-cis-undecaprenyl diphosphate + UDP + H(+) [RHEA:23192]
  Location: Cell membrane; Peripheral membrane protein; Cytoplasmic side
  Function: Cell wall formation. Catalyzes the transfer of a GlcNAc subunit on undecaprenyl-pyrophosphoryl-MurNAc-pentapeptide (lipid intermediate I) to form undecaprenyl-pyrophosphoryl-MurNAc-(pentapeptide)GlcNAc (lipid intermediate II).
  Evidence for the pathway: by sequence model
Member: Glutamate racemase, gene murI (SSU98_1718), UniProt A4W3D7, EC 5.1.1.3
  L-glutamate = D-glutamate [RHEA:12813]
  Evidence for the pathway: by sequence model
